Reaction: a cis-methoxy-C59-meroacyl-[acp] + S-adenosyl-L-homocysteine + H(+) = S-adenosyl-L-methionine + a cis-delta19-37-methoxy-38-methyl-C57:1-[acp]
Mass and charge balanced.
Compounds:
- a cis-methoxy-C59-meroacyl-[acp] (MNXM10978; metacycM:cis-19-CP-37-Mex-38-Me-C59-ACPs), C73H139N3O10PS*2, charge -1, SMILES [*]N[C@@H](COP(=O)([O-])OCC(C)(C)[C@@H](O)C(=O)NCCC(=O)NCCSC(=O)CCCCCCCCCCCCCCCCC[C@@H]1C[C@@H]1CCCCCCCCCCCCCCCCC(OC)C(C)CCCCCCCCCCCCCCCCCC)C([*])=O
- S-adenosyl-L-homocysteine (MNXM1102167; chebi:57856), C14H20N6O5S, charge 0, SMILES NC1=NC=NC2=C1N=CN2[C@@H]1O[C@H](CSCC[C@H]([NH3+])C(=O)[O-])[C@@H](O)[C@H]1O
- H(+) (MNXM1; mnx:PROTON), H, charge 1, SMILES [H+]
- S-adenosyl-L-methionine (MNXM1363767; chebi:59789), C15H23N6O5S, charge 1, SMILES C[S+](CC[C@H]([NH3+])C(=O)[O-])C[C@H]1O[C@@H](N2C=NC3=C2N=CN=C3N)[C@H](O)[C@@H]1O
- a cis-delta19-37-methoxy-38-methyl-C57:1-[acp] (MNXM147969; metacycM:cis-D19-37-MOH-38-Me-C57-1-ACPs), C72H137N3O10PS*2, charge -1, SMILES [*]N[C@@H](COP(=O)([O-])OCC(C)(C)[C@@H](O)C(=O)NCCC(=O)NCCSC(=O)CCCCCCCCCCCCCCCCC/C=C\CCCCCCCCCCCCCCCCC(OC)C(C)CCCCCCCCCCCCCCCCCC)C([*])=O

The same reaction in each source database:
- MetaCyc: S-adenosyl-L-methionine + a cis-delta19-37-methoxy-38-methyl-C57:1-[acp] => a cis-methoxy-C59-meroacyl-[acp] + S-adenosyl-L-homocysteine + H+
- ModelSEED: S-Adenosyl-L-methionine + a cis-delta19-37-methoxy-38-methyl-C57:1-[acp] = S-Adenosyl-homocysteine + H+ + a cis-methoxy-C59-meroacyl-[acp]

Names: cis-cyclopropane-Delta19-37-hydroxy-38-methyl-C57:1-[acp] synthase; cis-cyclopropane-delta19-37-hydroxy-38-methyl-C57:1-[acp] synthase; cyclopropane-fatty-acyl-phospholipid synthase
EC numbers: 2.1.1.79 (cyclopropane-fatty-acyl-phospholipid synthase)
Source identifiers: MetaCyc RXN1G-2544, ModelSEED rxn44087
MetaNetX MNXR123514
